Reaction: an L-alpha-amino acid (MNXM381) + a carboxylate (MNXM739611) = an N-acyl-L-amino acid (MNXM5839) + H2O (WATER)
Not balanced or not checked.
Compounds:
- an L-alpha-amino acid (MNXM381; chebi:59869), C2H4NO2*, charge 0, SMILES [*][C@H]([NH3+])C(=O)[O-]
- a carboxylate (MNXM739611; chebi:29067), CO2*, charge -1, SMILES [*]C(=O)[O-]
- an N-acyl-L-amino acid (MNXM5839; chebi:59874), C3H2NO3*2, charge -1, SMILES [*]C(=O)N[C@@H]([*])C(=O)[O-]
- H2O (WATER; mnx:WATER), H2O, charge 0, SMILES [H]O[H]

The same reaction in each source database:
- Rhea: an N-acyl-L-amino acid + H2O = an L-alpha-amino acid + a carboxylate

Names: N-acyl-aliphatic-L-amino acid amidohydrolase
EC numbers: 3.5.1.14 (N-acyl-aliphatic-L-amino acid amidohydrolase)
Source identifiers: Rhea 15565
MetaNetX MNXR165743
